Caption: Intracellular insulin receptor signaling. The binding of insulin to its cell surface receptor (IR) in the major target tissues results in receptor activation associated with its phosphorylation (P) at tyrosine residues in the cytoplasmic domain of IR. This constitutes the signal for the recruitment of various cytoplasmic scaffolding and signaling proteins plausibly controlling two major downstream signaling pathways, the PI3-kinase and the MAP kinase pathways. The PI3-kinase pathway mediates the metabolic responses of insulin through the activation of the canonical kinase AKT controlling the expression and the translocation of the glucose transporter GLUT4 thereby glucose uptake as well as the metabolism of proteins and lipids. However, the MAP kinase pathway triggers the mitogenic responses of insulin via the activation of the canonical Ras/Raf/ERK1/2 cascade controlling the expression of genes involved in cell proliferation and growth.
Paper: Camel Milk Targeting Insulin Receptor—Toward Understanding the Antidiabetic Effects of Camel Milk. Irfa Anwar, et al. Front Nutr. 2021;8:819278. PMC8864127, F4
Pathway figure: Camel Milk Targeting Insulin Receptor—Toward Understanding the Antidiabetic Effects of Camel Milk
